Pathway figure: Dermatophyte Infections Worldwide: Increase in Incidence and Associated Antifungal Resistance
Paper: Dermatophyte Infections Worldwide: Increase in Incidence and Associated Antifungal Resistance. Caroline Kruithoff, et al. Life (Basel). 2024 Jan;14(1). PMC10817648, F1

Caption: Ergosterol biosynthetic pathway: antifungal sites of action [83]
